Pathway figure: The TNF signalling pathway by M-glucans
Paper: Deciphering the Immunostimulatory Effects of β-Glucan on a Rainbow Trout (Oncorhynchus mykiss) Macrophage-like Cell Line (RTS11) by Whole Transcriptome Analysis. Dean Porter, et al. Genes (Basel). 2023 Jun;14(6). PMC10298332, F4
Candidate Homo sapiens genes, from OCR of the figure and alias matching: TNF, FADD, CASP7, C3, CASP3, ITCH, TRADD, NEB, MLKL, CSF2, IL18R1, LIF, SOCS3, MMP14, NOD2, SELE, IRF1

Caption: Regulation of the TNF signalling pathway by M-glucans. DEG datasets were mapped onto the pathway using Pathview. Genes regulated by M-glucans are shown in colour, with green showing downregulation and red showing upregulation. Black solid lines represent known molecular interaction or relation (▸: activating, |: inhibiting); dotted lines represent indirect links or unknown reactions, where +p, −p, +u, and −u represent phosphorylation, dephosphorylation, ubiquitination, and deubiquitination, respectively. The symbol O represents chemical compounds, DNA, or other molecules
